EC 2.3.1.203: UDP-N-acetylbacillosamine N-acetyltransferase (BRENDA)
Reaction: acetyl-CoA + UDP-N-acetylbacillosamine = CoA + UDP-N,N'-diacetylbacillosamine
Class: Transferases > Acyltransferases > Transferring groups other than aminoacyl groups
Synonyms: ABAYE3807, Cj1123c, NGO_0085, PglD, WeeI
MetaCyc pathways: UDP-N,N'-diacetylbacillosamine biosynthesis

Protein:
- Campylobacter jejuni, Campylobacter jejuni NCTC 11168, Neisseria gonorrhoeae, Neisseria gonorrhoeae MS11 [Olivier 2006, Hartley 2011, Ding 2009]
- B0V6J7; Acinetobacter baumannii, Acinetobacter baumannii AYE [Morrison 2013]
- NGO_0085 (Q5FAE1); Neisseria gonorrhoeae, Neisseria gonorrhoeae FA 1090 [Morrison 2013]
- pglD (Q0P9D1); Campylobacter jejuni, Campylobacter jejuni subsp. jejuni, Campylobacter jejuni subsp. jejuni NCTC 11168 [Rangarajan 2008, De Schutter 2017]

Substrates and products:
- acetyl-CoA + UDP-2-acetamido-4-amino-2,4,6-trideoxy-alpha-D-glucopyranose -> CoA + UDP-2,4-diacetamido-2,4,6-trideoxy-alpha-D-glucopyranose; Campylobacter jejuni, Campylobacter jejuni NCTC 11168, Neisseria gonorrhoeae, Acinetobacter baumannii, Acinetobacter baumannii AYE, Neisseria gonorrhoeae FA 1090 [Ding 2009, Morrison 2013]
- acetyl-CoA + UDP-2-acetamido-4-amino-2,4,6-trideoxy-alpha-D-glucose -> CoA + UDP-N,N'-diacetylbacillosamine; Campylobacter jejuni [Rangarajan 2008]
- acetyl-CoA + UDP-4-amino-4,6-dideoxy-N-acetyl-alpha-D-glucosamine -> CoA + UDP-N,N'-diacetylbacillosamine (product: i.e. UDP-2,4-diacetamido-2,4,6-trideoxy-alpha-D-glucopyranose); Campylobacter jejuni, Campylobacter jejuni NCTC 11168 [Olivier 2006]

Cofactors:
- NADH (dependent on); Neisseria gonorrhoeae [Hartley 2011]

Inhibitors (-):
- 2-(2-(benzo[d][1,3]dioxol-5-yl)ethyl)-5-methyl-4-(methylamino)-thieno[2,3-d]pyrimidine-6-carboxylic acid; Campylobacter jejuni subsp. jejuni [De Schutter 2017]
- 2-(2-acetamidophenethyl)-5-methyl-4-(methylamino)thieno[2,3-d]pyrimidine-6-carboxylic acid; Campylobacter jejuni subsp. jejuni [De Schutter 2017]
- 2-(3-acetamidophenethyl)-5-methyl-4-(methylamino)thieno[2,3-d]pyrimidine-6-carboxylic acid; Campylobacter jejuni subsp. jejuni [De Schutter 2017]
- 2-(3-chlorophenethyl)-5-methyl-4-(methylamino)thieno[2,3-d]-pyrimidine-6-carboxylic acid; Campylobacter jejuni subsp. jejuni [De Schutter 2017]
- 2-(3-fluorophenethyl)-5-methyl-4-(methylamino)thieno[2,3-d]-pyrimidine-6-carboxylic acid; Campylobacter jejuni subsp. jejuni [De Schutter 2017]
- 2-(3-methoxyphenethyl)-4-(methylamino)thieno[3,2-d]-pyrimidine-6-carboxylic acid; Campylobacter jejuni subsp. jejuni [De Schutter 2017]
- 2-(3-methoxyphenethyl)-5-methyl-4-(methylamino)thieno[2,3-d]pyrimidine-6-carboxylic acid; Campylobacter jejuni subsp. jejuni [De Schutter 2017]
- 2-(4-acetamidophenethyl)-4-((2-aminoethyl)amino)-5-methylthieno[2,3-d]pyrimidine-6-carboxylic acid; Campylobacter jejuni subsp. jejuni [De Schutter 2017]
- 2-(4-acetamidophenethyl)-5-methyl-4-((2-(pyridin-2-yl)ethyl)-amino)thieno[2,3-d]pyrimidine-6-carboxylic acid; Campylobacter jejuni subsp. jejuni [De Schutter 2017]
- 2-(4-acetamidophenethyl)-5-methyl-4-(methylamino)thieno[2,3-d]pyrimidine-6-carboxylic acid; Campylobacter jejuni subsp. jejuni [De Schutter 2017]
- 4-( (2,3-dihydro-1H-inden-2-yl )amino)-5-methyl-2-phenethylthieno[2,3-d]pyrimidine-6-carboxylic acid; Campylobacter jejuni subsp. jejuni [De Schutter 2017]
- 4-((2-(benzo[d][1,3]dioxol-5-yl)ethyl)amino)-5-methyl-2-phenethylthieno[2,3-d]pyrimidine-6-carboxylic acid; Campylobacter jejuni subsp. jejuni [De Schutter 2017]
- 4-((2-aminoethyl)amino)-5-methyl-2-phenethylthieno[2,3-d]-pyrimidine-6-carboxylic acid; Campylobacter jejuni subsp. jejuni [De Schutter 2017]
- 4-((2-fluorophenethyl)amino)-5-methyl-2-phenethylthieno[2,3-d]pyrimidine-6-carboxylic acid; Campylobacter jejuni subsp. jejuni [De Schutter 2017]
- 4-((2-methoxyphenethyl)amino)-5-methyl-2-phenethylthieno-[2,3-d]pyrimidine-6-carboxylic acid; Campylobacter jejuni subsp. jejuni [De Schutter 2017]
- 4-((3,5-dimethoxyphenethyl)amino)-5-methyl-2-phenethylthieno[2,3-d]pyrimidine-6-carboxylic acid; Campylobacter jejuni subsp. jejuni [De Schutter 2017]
- 4-((3-fluorophenethyl)amino)-5-methyl-2-phenethylthieno[2,3-d]pyrimidine-6-carboxylic acid; Campylobacter jejuni subsp. jejuni [De Schutter 2017]
- 4-((3-methoxyphenethyl)amino)-5-methyl-2-phenethylthieno-[2,3-d]pyrimidine-6-carboxylic acid; Campylobacter jejuni subsp. jejuni [De Schutter 2017]
- 4-((4-fluorophenethyl)amino)-5-methyl-2-phenethylthieno[2,3-d]pyrimidine-6-carboxylic acid; Campylobacter jejuni subsp. jejuni [De Schutter 2017]
- 4-((4-methoxyphenethyl)amino)-5-methyl-2-phenethylthieno-[2,3-d]pyrimidine-6-carboxylic acid; Campylobacter jejuni subsp. jejuni [De Schutter 2017]
- 4-(benzylamino)-5-methyl-2-phenethylthieno[2,3-d]pyrimidine-6-carboxylic acid; Campylobacter jejuni subsp. jejuni [De Schutter 2017]
- 4-(methylamino)-2-phenethylthieno[3,2-d]pyrimidine-6-carboxylic acid; Campylobacter jejuni subsp. jejuni [De Schutter 2017]
- 5-methyl-2-phenethyl-4-((2-(pyridin-2-yl)ethyl)amino)thieno[2,3-d]pyrimidine-6-carboxylic acid; Campylobacter jejuni subsp. jejuni [De Schutter 2017]
- 5-methyl-2-phenethyl-4-((2-(pyridin-3-yl)ethyl)amino)thieno[2,3-d]pyrimidine-6-carboxylic acid; Campylobacter jejuni subsp. jejuni [De Schutter 2017]
- 5-methyl-2-phenethyl-4-((2-(pyridin-4-yl)ethyl)amino)thieno[2,3-d]pyrimidine-6-carboxylic acid; Campylobacter jejuni subsp. jejuni [De Schutter 2017]
- 5-methyl-2-phenethyl-4-(phenethylamino)thieno[2,3-d]-pyrimidine-6-carboxylic acid; Campylobacter jejuni subsp. jejuni [De Schutter 2017]
- 5-methyl-4-((2-methylphenethyl)amino)-2-phenethylthieno[2,3-d]pyrimidine-6-carboxylic acid; Campylobacter jejuni subsp. jejuni [De Schutter 2017]
- 5-methyl-4-((3-methylphenethyl)amino)-2-phenethylthieno[2,3-d]pyrimidine-6-carboxylic acid; Campylobacter jejuni subsp. jejuni [De Schutter 2017]
- 5-methyl-4-((4-methylphenethyl)amino)-2-phenethylthieno[2,3-d]pyrimidine-6-carboxylic acid; Campylobacter jejuni subsp. jejuni [De Schutter 2017]
- 5-methyl-4-(methylamino)-2-(2-(pyridin-2-yl)ethyl)thieno[2,3-d]-pyrimidine-6-carboxylic acid; Campylobacter jejuni subsp. jejuni [De Schutter 2017]
- 5-methyl-4-(methylamino)-2-(3-(trifluoromethyl)phenethyl)-thieno[2,3-d]pyrimidine-6-carboxylic acid; Campylobacter jejuni subsp. jejuni [De Schutter 2017]
- 5-methyl-4-(methylamino)-2-(3-phenylpropyl)thieno[2,3-d]-pyrimidine-6-carboxylic acid; Campylobacter jejuni subsp. jejuni [De Schutter 2017]
- 5-methyl-4-(methylamino)-2-(4-phenylbutyl)thieno[2,3-d]-pyrimidine-6-carboxylic acid; Campylobacter jejuni subsp. jejuni [De Schutter 2017]
- 5-methyl-4-(methylamino)-2-phenethylthieno[2,3-d]pyrimidine-6-carboxylic acid; Campylobacter jejuni subsp. jejuni [De Schutter 2017]
- ethyl (S)-2-(4-acetamidophenethyl)-4-((2-methoxy-2-phenylethyl)amino)-5-methylthieno[2,3-d]pyrimidine-6-carboxylate; Campylobacter jejuni subsp. jejuni [De Schutter 2017]
- ethyl 4-(((R)-2-methoxy-2-phenylethyl)amino)-5-methyl-2-((R)-2-phenylpropyl)thieno[2,3-d]pyrimidine-6-carboxylate; Campylobacter jejuni subsp. jejuni [De Schutter 2017]
- ethyl 4-(((R)-2-methoxy-2-phenylethyl)amino)-5-methyl-2-((S)-2-phenylpropyl)thieno[2,3-d]pyrimidine-6-carboxylate; Campylobacter jejuni subsp. jejuni [De Schutter 2017]
- ethyl 4-(((S)-2-methoxy-2-phenylethyl)amino)-5-methyl-2-((R)-2-phenylpropyl)thieno[2,3-d]pyrimidine-6-carboxylate; Campylobacter jejuni subsp. jejuni [De Schutter 2017]
- ethyl 4-(((S)-2-methoxy-2-phenylethyl)amino)-5-methyl-2-((S)-2-phenylpropyl)thieno[2,3-d]pyrimidine-6-carboxylate; Campylobacter jejuni subsp. jejuni [De Schutter 2017]

KM:
- 0.09 mM for UDP-2-acetamido-4-amino-2,4,6-trideoxy-alpha-D-glucopyranose (mutant Q370A, pH 7.4, 25°C); Neisseria gonorrhoeae [Morrison 2013]
- 0.097 mM for UDP-2-acetamido-4-amino-2,4,6-trideoxy-alpha-D-glucopyranose (mutant Q369A, pH 7.4, 25°C); Neisseria gonorrhoeae [Morrison 2013]
- 0.099 mM for UDP-2-acetamido-4-amino-2,4,6-trideoxy-alpha-D-glucopyranose (wild-type, pH 7.4, 25°C); Neisseria gonorrhoeae [Morrison 2013]
- 0.32 mM for UDP-2-acetamido-4-amino-2,4,6-trideoxy-alpha-D-glucopyranose (mutant H210F, pH 7.4, 25°C); Neisseria gonorrhoeae [Morrison 2013]
- 0.41 mM for UDP-4-amino-4,6-dideoxy-N-acetyl-alpha-D-glucosamine (at 37°C, pH 7.7); Campylobacter jejuni [Olivier 2006]
- 0.56 mM for UDP-2-acetamido-4-amino-2,4,6-trideoxy-alpha-D-glucopyranose (mutant D332A, pH 7.4, 25°C); Neisseria gonorrhoeae [Morrison 2013]
- 2.42 mM for UDP-2-acetamido-4-amino-2,4,6-trideoxy-alpha-D-glucopyranose (mutant Q174A, pH 7.4, 25°C); Acinetobacter baumannii [Morrison 2013]
- 2.52 mM for UDP-2-acetamido-4-amino-2,4,6-trideoxy-alpha-D-glucopyranose (wild-type, pH 7.4, 25°C); Acinetobacter baumannii [Morrison 2013]
- 4.51 mM for UDP-2-acetamido-4-amino-2,4,6-trideoxy-alpha-D-glucopyranose (mutant F13A, pH 7.4, 25°C); Acinetobacter baumannii [Morrison 2013]
- 4.6 mM for UDP-2-acetamido-4-amino-2,4,6-trideoxy-alpha-D-glucopyranose (mutant T176A, pH 7.4, 25°C); Acinetobacter baumannii [Morrison 2013]

kcat:
- 1200 s-1 for UDP-2-acetamido-4-amino-2,4,6-trideoxy-alpha-D-glucopyranose (mutant H210F, pH 7.4, 25°C); Neisseria gonorrhoeae [Morrison 2013]
- 1900 s-1 for UDP-2-acetamido-4-amino-2,4,6-trideoxy-alpha-D-glucopyranose (mutant Q174A, pH 7.4, 25°C); Acinetobacter baumannii [Morrison 2013]
- 3000 s-1 for UDP-2-acetamido-4-amino-2,4,6-trideoxy-alpha-D-glucopyranose (mutant Q370A, pH 7.4, 25°C); Neisseria gonorrhoeae [Morrison 2013]
- 330000 s-1 for UDP-2-acetamido-4-amino-2,4,6-trideoxy-alpha-D-glucopyranose (mutant T176A, pH 7.4, 25°C); Acinetobacter baumannii [Morrison 2013]
- 3600 s-1 for UDP-2-acetamido-4-amino-2,4,6-trideoxy-alpha-D-glucopyranose (mutant D332A, pH 7.4, 25°C); Neisseria gonorrhoeae [Morrison 2013]
- 510000 s-1 for UDP-2-acetamido-4-amino-2,4,6-trideoxy-alpha-D-glucopyranose (wild-type, pH 7.4, 25°C); Acinetobacter baumannii [Morrison 2013]
- 5600 s-1 for UDP-2-acetamido-4-amino-2,4,6-trideoxy-alpha-D-glucopyranose (mutant Q369A, pH 7.4, 25°C); Neisseria gonorrhoeae [Morrison 2013]
- 72000 s-1 for UDP-2-acetamido-4-amino-2,4,6-trideoxy-alpha-D-glucopyranose (wild-type, pH 7.4, 25°C); Neisseria gonorrhoeae [Morrison 2013]
- 8050 s-1 for UDP-4-amino-4,6-dideoxy-N-acetyl-alpha-D-glucosamine (at 37°C, pH 7.7); Campylobacter jejuni [Olivier 2006]
- 82000 s-1 for UDP-2-acetamido-4-amino-2,4,6-trideoxy-alpha-D-glucopyranose (mutant F13A, pH 7.4, 25°C); Acinetobacter baumannii [Morrison 2013]

kcat/KM:
- 18000 mM-1 s-1 for UDP-2-acetamido-4-amino-2,4,6-trideoxy-alpha-D-glucopyranose (mutant F13A, pH 7.4, 25°C); Acinetobacter baumannii [Morrison 2013]
- 20000 mM-1 s-1 for UDP-4-amino-4,6-dideoxy-N-acetyl-alpha-D-glucosamine (at 37°C, pH 7.7); Campylobacter jejuni [Olivier 2006]
- 200000 mM-1 s-1 for UDP-2-acetamido-4-amino-2,4,6-trideoxy-alpha-D-glucopyranose (wild-type, pH 7.4, 25°C); Acinetobacter baumannii [Morrison 2013]
- 340000 mM-1 s-1 for UDP-2-acetamido-4-amino-2,4,6-trideoxy-alpha-D-glucopyranose (mutant Q370A, pH 7.4, 25°C); Neisseria gonorrhoeae [Morrison 2013]
- 3700 mM-1 s-1 for UDP-2-acetamido-4-amino-2,4,6-trideoxy-alpha-D-glucopyranose (mutant H210F, pH 7.4, 25°C); Neisseria gonorrhoeae [Morrison 2013]
- 58000 mM-1 s-1 for UDP-2-acetamido-4-amino-2,4,6-trideoxy-alpha-D-glucopyranose (mutant Q369A, pH 7.4, 25°C); Neisseria gonorrhoeae [Morrison 2013]
- 6500 mM-1 s-1 for UDP-2-acetamido-4-amino-2,4,6-trideoxy-alpha-D-glucopyranose (mutant D332A, pH 7.4, 25°C); Neisseria gonorrhoeae [Morrison 2013]
- 71000 mM-1 s-1 for UDP-2-acetamido-4-amino-2,4,6-trideoxy-alpha-D-glucopyranose (mutant T176A, pH 7.4, 25°C); Acinetobacter baumannii [Morrison 2013]
- 730000 mM-1 s-1 for UDP-2-acetamido-4-amino-2,4,6-trideoxy-alpha-D-glucopyranose (wild-type, pH 7.4, 25°C); Neisseria gonorrhoeae [Morrison 2013]
- 800 mM-1 s-1 for UDP-2-acetamido-4-amino-2,4,6-trideoxy-alpha-D-glucopyranose (mutant Q174A, pH 7.4, 25°C); Acinetobacter baumannii [Morrison 2013]

Function:
- metabolism (the enzyme catalyzes the final step in N,N'-diacetylbacillosamine synthesis by N-acetylation of UDP-4-amino-4,6-dideoxy-N-acetyl-alpha-D-glucosamine at the C4 position); Campylobacter jejuni [Olivier 2006]

Localisation:
- membrane; Neisseria gonorrhoeae [Hartley 2011]
- periplasm; Campylobacter jejuni [Ding 2009]

Variants:
- D332A (active site mutant, strong loss of activity); Neisseria gonorrhoeae [Morrison 2013]
- F13A (active site mutant, strong loss of activity); Acinetobacter baumannii [Morrison 2013]
- H210F (active site mutant, strong loss of activity); Neisseria gonorrhoeae [Morrison 2013]
- Q174A (active site mutant, strong loss of activity); Acinetobacter baumannii [Morrison 2013]
- Q369A (active site mutant, strong loss of activity); Neisseria gonorrhoeae [Morrison 2013]
- Q370A (active site mutant, 50% loss of activity); Neisseria gonorrhoeae [Morrison 2013]
- T176A (active site mutant, strong loss of activity); Acinetobacter baumannii [Morrison 2013]

Subunits:
- x * 23500, His-tagged enzyme, SDS-PAGE; Campylobacter jejuni [Olivier 2006]
- homotrimer (2 * 22025, electrospray ionization mass spectrometry); Campylobacter jejuni [Rangarajan 2008]

Molecular weight:
- 22025 Da (2 * 22025, electrospray ionization mass spectrometry); Campylobacter jejuni [Rangarajan 2008]
- 23500 Da (x * 23500, His-tagged enzyme, SDS-PAGE); Campylobacter jejuni [Olivier 2006]
- 62700 Da (gel filtration); Campylobacter jejuni [Rangarajan 2008]

Crystal structure:
- apo-crystal structures of the acetyltransferase domain ATD and in complex with AcCoA. The N-terminal section (Asn199-Leu285) comprises a binding pocket for the UDP-4-amino sugar substrate through a beta-alpha-beta-alpha-beta Rossman fold motif. The C-terminus (Pro286-Leu403) is composed of a left-handed beta-helix motif that, in conjunction with an adjacent PglB-ATD protomer in the trimeric state, forms an extended cleft that is utilized for AcCoA binding; Neisseria gonorrhoeae [Morrison 2013]
- apoenzyme or in complex with CoA, hanging drop vapor diffusion method, using 0.1 M sodium acetate (pH 4.5) and 1.9 M ammonium sulfate, at 30°C; Campylobacter jejuni [Rangarajan 2008]
- compared to isoforms PglD and PglB, WeeI contains an additional loop (Gln174-Pro180) that forms the substrate binding pocket near the pyranose moiety. Residue Gln174 seems to be critical for catalysis. When aligned to the PglD UDP-4-amino structure, this position is analogous to Asn162 that interacts with the carbonyl oxygen of the pyranose C2-acetyl group. In the WeeI apo-structure, Gln174 is within 5 A of the catalytic base His138 and 3.6 A of the AcCoA thioester; Acinetobacter baumannii [Morrison 2013]

Cloning:
- expressed in Escherichia coli AD202 cells; Campylobacter jejuni [Rangarajan 2008]
- expressed in Escherichia coli BL21 (DE3) pLysS cells; Campylobacter jejuni [Olivier 2006]
- expressed in Escherichia coli BL21 cells; Neisseria gonorrhoeae [Hartley 2011]
- heterologous expression in Escherichia coli BL-21(DE3); Campylobacter jejuni subsp. jejuni [De Schutter 2017]

Purification:
- HisTrap column chromatography and Superdex 200 gel filtration; Campylobacter jejuni [Rangarajan 2008]
- Ni-NTA resin column chromatography; Campylobacter jejuni, Neisseria gonorrhoeae [Olivier 2006, Hartley 2011]

Application:
- drug development development of a new series of thienopyrimidine-6-carboxylate inhibitors of the Campylobacter jejuni PglD UDP-amino-sugar acetyltransferase enzyme, which upon further optimization may lead to new agents with targeted antivirulence activity; Campylobacter jejuni subsp. jejuni [De Schutter 2017]

Names used:
- ABAYE3807; Acinetobacter baumannii [Morrison 2013]
- Cj1123c; Campylobacter jejuni [Olivier 2006, Rangarajan 2008]
- NGO_0085; Neisseria gonorrhoeae [Morrison 2013]
- PglD; Campylobacter jejuni, Neisseria gonorrhoeae, Campylobacter jejuni subsp. jejuni [Olivier 2006, Rangarajan 2008, Hartley 2011, Ding 2009, De Schutter 2017]
- WeeI; Acinetobacter baumannii [Morrison 2013]

IC50 (mM):
- 0.00025 pH 7.8, temperature not specified in the publication Campylobacter jejuni subsp. jejuni 5-methyl-4-((2-methylphenethyl)amino)-2-phenethylthieno[2,3-d]pyrimidine-6-carboxylic acid 0.00027 pH 7.8, temperature not specified in the publication Campylobacter jejuni subsp. jejuni ethyl (S)-2-(4-acetamidophenethyl)-4-((2-methoxy-2-phenylethyl)amino)-5-methylthieno[2,3-d]pyrimidine-6-carboxylate 0.00028 pH 7.8, temperature not specified in the publication Campylobacter jejuni subsp. jejuni 2-(4-acetamidophenethyl)-5-methyl-4-((2-(pyridin-2-yl)ethyl)-amino)thieno[2,3-d]pyrimidine-6-carboxylic acid 0.00034 pH 7.8, temperature not specified in the publication Campylobacter jejuni subsp. jejuni 5-methyl-2-phenethyl-4-((2-(pyridin-3-yl)ethyl)amino)thieno[2,3-d]pyrimidine-6-carboxylic acid 0.00037 pH 7.8, temperature not specified in the publication Campylobacter jejuni subsp. jejuni 4-((3,5-dimethoxyphenethyl)amino)-5-methyl-2-phenethylthieno[2,3-d]pyrimidine-6-carboxylic acid 0.00039 pH 7.8, temperature not specified in the publication Campylobacter jejuni subsp. jejuni 4-((3-fluorophenethyl)amino)-5-methyl-2-phenethylthieno[2,3-d]pyrimidine-6-carboxylic acid 0.00039 pH 7.8, temperature not specified in the publication Campylobacter jejuni subsp. jejuni 5-methyl-2-phenethyl-4-((2-(pyridin-4-yl)ethyl)amino)thieno[2,3-d]pyrimidine-6-carboxylic acid 0.00042 pH 7.8, temperature not specified in the publication Campylobacter jejuni subsp. jejuni 4-((4-fluorophenethyl)amino)-5-methyl-2-phenethylthieno[2,3-d]pyrimidine-6-carboxylic acid 0.00042 pH 7.8, temperature not specified in the publication Campylobacter jejuni subsp. jejuni 5-methyl-4-((3-methylphenethyl)amino)-2-phenethylthieno[2,3-d]pyrimidine-6-carboxylic acid 0.00042 pH 7.8, temperature not specified in the publication Campylobacter jejuni subsp. jejuni 5-methyl-2-phenethyl-4-((2-(pyridin-2-yl)ethyl)amino)thieno[2,3-d]pyrimidine-6-carboxylic acid 0.00042 pH 7.8, temperature not specified in the publication Campylobacter jejuni subsp. jejuni ethyl 4-(((S)-2-methoxy-2-phenylethyl)amino)-5-methyl-2-((R)-2-phenylpropyl)thieno[2,3-d]pyrimidine-6-carboxylate 0.00045 pH 7.8, temperature not specified in the publication Campylobacter jejuni subsp. jejuni 4-((3-methoxyphenethyl)amino)-5-methyl-2-phenethylthieno-[2,3-d]pyrimidine-6-carboxylic acid 0.00046 pH 7.8, temperature not specified in the publication Campylobacter jejuni subsp. jejuni 5-methyl-4-(methylamino)-2-(2-(pyridin-2-yl)ethyl)thieno[2,3-d]-pyrimidine-6-carboxylic acid 0.00048 pH 7.8, temperature not specified in the publication Campylobacter jejuni subsp. jejuni 4-((2-methoxyphenethyl)amino)-5-methyl-2-phenethylthieno-[2,3-d]pyrimidine-6-carboxylic acid 0.00048 pH 7.8, temperature not specified in the publication Campylobacter jejuni subsp. jejuni 4-((2-fluorophenethyl)amino)-5-methyl-2-phenethylthieno[2,3-d]pyrimidine-6-carboxylic acid 0.00054 pH 7.8, temperature not specified in the publication Campylobacter jejuni subsp. jejuni 4-((4-methoxyphenethyl)amino)-5-methyl-2-phenethylthieno-[2,3-d]pyrimidine-6-carboxylic acid 0.00059 pH 7.8, temperature not specified in the publication Campylobacter jejuni subsp. jejuni 4-((2-(benzo[d][1,3]dioxol-5-yl)ethyl)amino)-5-methyl-2-phenethylthieno[2,3-d]pyrimidine-6-carboxylic acid 0.00072 pH 7.8, temperature not specified in the publication Campylobacter jejuni subsp. jejuni 5-methyl-4-((4-methylphenethyl)amino)-2-phenethylthieno[2,3-d]pyrimidine-6-carboxylic acid 0.00087 pH 7.8, temperature not specified in the publication Campylobacter jejuni subsp. jejuni ethyl 4-(((R)-2-methoxy-2-phenylethyl)amino)-5-methyl-2-((R)-2-phenylpropyl)thieno[2,3-d]pyrimidine-6-carboxylate 0.001 pH 7.8, temperature not specified in the publication Campylobacter jejuni subsp. jejuni 4-( (2,3-dihydro-1H-inden-2-yl )amino)-5-methyl-2-phenethylthieno[2,3-d]pyrimidine-6-carboxylic acid 0.0011 pH 7.8, temperature not specified in the publication Campylobacter jejuni subsp. jejuni 2-(3-methoxyphenethyl)-5-methyl-4-(methylamino)thieno[2,3-d]pyrimidine-6-carboxylic acid 0.0011 pH 7.8, temperature not specified in the publication Campylobacter jejuni subsp. jejuni ethyl 4-(((S)-2-methoxy-2-phenylethyl)amino)-5-methyl-2-((S)-2-phenylpropyl)thieno[2,3-d]pyrimidine-6-carboxylate 0.0014 pH 7.8, temperature not specified in the publication Campylobacter jejuni subsp. jejuni 5-methyl-2-phenethyl-4-(phenethylamino)thieno[2,3-d]-pyrimidine-6-carboxylic acid 0.0014 pH 7.8, temperature not specified in the publication Campylobacter jejuni subsp. jejuni 2-(4-acetamidophenethyl)-4-((2-aminoethyl)amino)-5-methylthieno[2,3-d]pyrimidine-6-carboxylic acid 0.0014 pH 7.8, temperature not specified in the publication Campylobacter jejuni subsp. jejuni 2-(3-methoxyphenethyl)-4-(methylamino)thieno[3,2-d]-pyrimidine-6-carboxylic acid 0.0016 pH 7.8, temperature not specified in the publication Campylobacter jejuni subsp. jejuni 4-((2-aminoethyl)amino)-5-methyl-2-phenethylthieno[2,3-d]-pyrimidine-6-carboxylic acid 0.0018 pH 7.8, temperature not specified in the publication Campylobacter jejuni subsp. jejuni 2-(2-(benzo[d][1,3]dioxol-5-yl)ethyl)-5-methyl-4-(methylamino)-thieno[2,3-d]pyrimidine-6-carboxylic acid 0.002 pH 7.8, temperature not specified in the publication Campylobacter jejuni subsp. jejuni ethyl 4-(((R)-2-methoxy-2-phenylethyl)amino)-5-methyl-2-((S)-2-phenylpropyl)thieno[2,3-d]pyrimidine-6-carboxylate 0.0021 pH 7.8, temperature not specified in the publication Campylobacter jejuni subsp. jejuni 2-(3-chlorophenethyl)-5-methyl-4-(methylamino)thieno[2,3-d]-pyrimidine-6-carboxylic acid 0.0022 pH 7.8, temperature not specified in the publication Campylobacter jejuni subsp. jejuni 5-methyl-4-(methylamino)-2-phenethylthieno[2,3-d]pyrimidine-6-carboxylic acid 0.0023 pH 7.8, temperature not specified in the publication Campylobacter jejuni subsp. jejuni 2-(3-fluorophenethyl)-5-methyl-4-(methylamino)thieno[2,3-d]-pyrimidine-6-carboxylic acid 0.0024 pH 7.8, temperature not specified in the publication Campylobacter jejuni subsp. jejuni 2-(4-acetamidophenethyl)-5-methyl-4-(methylamino)thieno[2,3-d]pyrimidine-6-carboxylic acid 0.0035 pH 7.8, temperature not specified in the publication Campylobacter jejuni subsp. jejuni 2-(3-acetamidophenethyl)-5-methyl-4-(methylamino)thieno[2,3-d]pyrimidine-6-carboxylic acid 0.0039 pH 7.8, temperature not specified in the publication Campylobacter jejuni subsp. jejuni 4-(methylamino)-2-phenethylthieno[3,2-d]pyrimidine-6-carboxylic acid 0.0041 pH 7.8, temperature not specified in the publication Campylobacter jejuni subsp. jejuni 5-methyl-4-(methylamino)-2-(4-phenylbutyl)thieno[2,3-d]-pyrimidine-6-carboxylic acid 0.0044 pH 7.8, temperature not specified in the publication Campylobacter jejuni subsp. jejuni 5-methyl-4-(methylamino)-2-(3-phenylpropyl)thieno[2,3-d]-pyrimidine-6-carboxylic acid 0.0045 pH 7.8, temperature not specified in the publication Campylobacter jejuni subsp. jejuni 4-(benzylamino)-5-methyl-2-phenethylthieno[2,3-d]pyrimidine-6-carboxylic acid 0.0046 pH 7.8, temperature not specified in the publication Campylobacter jejuni subsp. jejuni 5-methyl-4-(methylamino)-2-(3-(trifluoromethyl)phenethyl)-thieno[2,3-d]pyrimidine-6-carboxylic acid 0.009 pH 7.8, temperature not specified in the publication Campylobacter jejuni subsp. jejuni 2-(2-acetamidophenethyl)-5-methyl-4-(methylamino)thieno[2,3-d]pyrimidine-6-carboxylic acid; Campylobacter jejuni subsp. jejuni [De Schutter 2017]

References:
[Olivier 2006] Olivier, N.B.; Chen, M.M.; Behr, J.R.; Imperiali, B. In vitro biosynthesis of UDP-N,N'-diacetylbacillosamine by enzymes of the Campylobacter jejuni general protein glycosylation system (2006), Biochemistry, 45, 13659-13669.
[Rangarajan 2008] Rangarajan, E.S.; Ruane, K.M.; Sulea, T.; Watson, D.C.; Proteau, A.; Leclerc, S.; Cygler, M.; Matte, A.; Young, N.M. Structure and active site residues of PglD, an N-acetyltransferase from the bacillosamine synthetic pathway required for N-glycan synthesis in Campylobacter jejuni (2008), Biochemistry, 47, 1827-1836.
[Hartley 2011] Hartley, M.D.; Morrison, M.J.; Aas, F.E.; B?rud, B.; Koomey, M.; Imperiali, B. Biochemical characterization of the O-linked glycosylation pathway in Neisseria gonorrhoeae responsible for biosynthesis of protein glycans containing N,N-diacetylbacillosamine (2011), Biochemistry, 50, 4936-4948.
[Ding 2009] Ding, W.; Nothaft, H.; Szymanski, C.M.; Kelly, J. Identification and quantification of glycoproteins using ion-pairing normal-phase liquid chromatography and mass spectrometry (2009), Mol. Cell. Proteomics, 8, 2170-2185.
[Morrison 2013] Morrison, M.J.; Imperiali, B. Biochemical analysis and structure determination of bacterial acetyltransferases responsible for the biosynthesis of UDP-N,N-diacetylbacillosamine (2013), J. Biol. Chem., 288, 32248-32260.
[De Schutter 2017] De Schutter, J.; Morrison, J.; Morrison, M.; Ciulli, A.; Imperiali, B. Targeting bacillosamine biosynthesis in bacterial pathogens Development of inhibitors to a bacterial amino-sugar acetyltransferase from Campylobacter jejuni (2017), J. Med. Chem., 60, 2099-2118 .